Vibrio phage tRNA amidotransferase
KEGG ortholog K27912

## Functional classification
* KEGG Orthology (KO) > Not Included in Pathway or Brite > Unclassified: genetic information processing > Viral proteins
